Regulated entity: PAT intramembrane chaperone complex
Type: complex
Organism: Homo sapiens
Identifier: SIGNOR-C647
Members: WDR83OS, CCDC47

Curated causal relations that act on it:
CCDC47 (PAT complex subunit CCDC47) is a component of PAT intramembrane chaperone complex (complex).
  Evidence (PMID 32814900; Homo sapiens): Here we identify the PAT complex, an abundant obligate heterodimer of the widely conserved ER-resident membrane proteins CCDC47 and Asterix. The PAT complex engages nascent TMDs that contain unshielded hydrophilic side chains within the lipid bilayer, and it disengages concomitant with substrate folding.

WDR83OS (PAT complex subunit Asterix) is a component of PAT intramembrane chaperone complex (complex).
  Evidence (PMID 32814900; Homo sapiens): Here we identify the PAT complex, an abundant obligate heterodimer of the widely conserved ER-resident membrane proteins CCDC47 and Asterix. The PAT complex engages nascent TMDs that contain unshielded hydrophilic side chains within the lipid bilayer, and it disengages concomitant with substrate folding.